ATP6V1C1 (ATPase, H+ transporting, lysosomal 42kDa, V1 subunit C1)
Signalling relations curated in SPIKE. Organism: Homo sapiens.

Upstream: ATR regulates (effect not stated) ATP6V1C1 by phosphorylation. Stokes et al (Comb Lab) [Stokes 2007, PMID 18077418]
Interacts with: MARK3 (Y2H) [PMID 16169070]; CERS2 (Y2H) [PMID 11543633]; ARF6 (Y2H) [PMID 17145710]